Tnfsf4: innate immunity interactions
Curated in InnateDB. Organism: Mus musculus.

- Tnfsf4 physically associates with Csk (physical association). anti bait coimmunoprecipitation, mast cell, bone marrow, PMID 22564682